Curated chemical-gene interactions, Comparative Toxicogenomics Database
Organism: Rattus norvegicus

The compound binds to protein:
- Gsr (PMID 31669340)

The compound results in decreased activity of protein:
- Mpo (PMID 20380826)

Interactions in context:
- the compound inhibits the reaction [Trinitrobenzenesulfonic Acid results in decreased activity of GSR protein] (PMID 31669340)
- the compound inhibits the reaction [Trinitrobenzenesulfonic Acid results in decreased expression of GSR mRNA] (PMID 31669340)
- the compound inhibits the reaction [Trinitrobenzenesulfonic Acid results in increased expression of IL1B protein] (PMID 22119283)
- the compound inhibits the reaction [Trinitrobenzenesulfonic Acid results in increased activity of and results in increased cleavage of MMP9 protein] (PMID 22119283)
- the compound inhibits the reaction [Trinitrobenzenesulfonic Acid results in increased activity of MPO protein] (PMID 22119283, 31669340)
- the compound inhibits the reaction [Trinitrobenzenesulfonic Acid results in decreased expression of NFE2L2 mRNA] (PMID 31669340)
- the compound inhibits the reaction [Trinitrobenzenesulfonic Acid results in increased expression of TNF protein] (PMID 22119283)

Effects on cell and tissue processes:
- the compound inhibits the reaction [[Trinitrobenzenesulfonic Acid results in decreased glutathione biosynthetic process] which results in decreased abundance of Glutathione], in Colon (PMID 31669340)
- the compound inhibits the reaction [Trinitrobenzenesulfonic Acid results in increased glutathione peroxidase activity], in Colon (PMID 31669340)
- the compound inhibits the reaction [Trinitrobenzenesulfonic Acid results in decreased glutathione transferase activity], in Colon (PMID 31669340)

Compound: 4-methylesculetin (MeSH C570020)
